Reaction: H+ + UDP-N-acetyl-3-(1-carboxyvinyl)-D-glucosamine + NHXDPH <-> UDP-N-acetylmuramate + NHXDP+ (SABIO-RK)
MetaNetX Reaction: MNXR144439

Escherichia coli: UDP-N-acetylmuramate dehydrogenase (EC 1.3.1.98), murB (P08373). Source: Steady-state kinetic mechanism of Escherichia coli UDP-N-acetylenolpyruvylglucosamine reductase (PMID 7727397).
  - NHXDPH + H+ + UDP-N-acetyl-3-(1-carboxyvinyl)-D-glucosamine => UDP-N-acetylmuramate + NHXDP+; rate law Michaelis-Menten; pH 8, 37 °C; concentration(unknown compound) 0.001 mg/ml, concentration(UDP-N-acetyl-3-(1-carboxyvinyl)-D-glucosamine) 0.000125 M, Km(NHXDPH) 4.7e-05 ± 2e-06 M, kcat 36 ± 1 s^-1, concentration(NHXDPH) 0 to 0.0002 M